Pathway figure: Sugar Synthesis from CO2 in Escherichia coli.
Paper: Sugar Synthesis from CO2 in Escherichia coli. Niv Antonovsky, et al. Cell. 2016 Jun 30;166(1):115-125. PMC4930481, SF4
Possible Homo sapiens genes, matched automatically to the figure's text: TYR, IRF6, AKR1B10, THRA, PAEP, RASA1, MAEA, TYRP1, THRB, SLTM

Caption: Schematic Representation of the Main Sinks for Biomass Precursor Metabolites in Central Carbon Metabolism, Related to 12 precursor metabolites in glycolysis, the PPP and the TCA cycle serve as metabolic branchpoints, in which flux branches out from central carbon metabolism to build the components of the cell’s biomass. We detail the percentage (by mass) contributed to the total of cellular carbon derived from each of these key metabolites (as calculated based on ). This serves as a basis for predicting the expected total labeled carbon fraction in the hemiautotrophic strain. In mutant E. coli lacking the phosphoglycerate mutase activity (gpmA, gpmM) central carbon metabolism is divided into two sub-networks disconnected in terms of carbon flow between them. Due to the cutoff, heterotrophic growth requires a minimum of two carbon sources: one feeding lower glycolysis and the TCA cycle (energy module, blue), while the other feeding upper glycolysis and the pentose phosphate pathway (CBB module, green). The relative percentage of the biomass emanating from precursor metabolites in the CBB module sums to approximately 30% of total biomass in the cell (or almost equivalently, carbon biomass), while the metabolites derived from the energy module contribute the remaining 70%. In evolved cells showing a hemiautotrophic phenotype, CO2 is the sole carbon input into the CBB module, hence about 30% of the cell’s carbon is expected to be supplied from RuBisCO-dependent assimilation of inorganic carbon.
